Organism: Homo sapiens

Ligands in cell-cell communication lists:
- IFNB1 (Interferon beta): listed by Baccin 2019 (via LIANA), CellCall (via LIANA), CellTalkDB, ConnectomeDB2025, Guide to Pharmacology (via LIANA), LRdb, NicheNet v1, NicheNet v2, OmniPath ligrecextra, Pavlicev 2017, Qiao 2014, Ramilowski 2015, connectomeDB2020, iTALK; secreted ligand; literature supported; stimulation; PMID 11278538, 1834641, 17174979, 23872679, 7623815, 29311663, 8181059, 33961781, 7592797, 18988627, 10049744, 23331499
- IFNA2 (Interferon alpha-2): listed by CellCall (via LIANA), CellTalkDB, ConnectomeDB2025, Guide to Pharmacology (via LIANA), LRdb, NicheNet v1, NicheNet v2, OmniPath ligrecextra, Pavlicev 2017, Qiao 2014, Ramilowski 2015, connectomeDB2020, iTALK; secreted ligand; literature supported; stimulation; PMID 1834641, 17174979, 21856167, 9334213, 21854986, 7592797
- IFNA8 (Interferon alpha-8): listed by CellCall (via LIANA), CellTalkDB, ConnectomeDB2025, Guide to Pharmacology (via LIANA), LRdb, NicheNet v1, NicheNet v2, OmniPath ligrecextra, Pavlicev 2017, Qiao 2014, Ramilowski 2015, connectomeDB2020, iTALK; secreted ligand; literature supported; stimulation; PMID 21856167, 17174979, 7932753, 7592797
- IFNW1 (Interferon omega-1): listed by CellCall (via LIANA), CellTalkDB, ConnectomeDB2025, Guide to Pharmacology (via LIANA), LRdb, NicheNet v1, NicheNet v2, OmniPath ligrecextra, Pavlicev 2017, Qiao 2014, Ramilowski 2015, connectomeDB2020, iTALK; secreted ligand; literature supported; stimulation; PMID 11278538, 1834641, 17174979, 21854986
- IFNA1 (Interferon alpha-1): listed by CellTalkDB, ConnectomeDB2025, Guide to Pharmacology (via LIANA), HPMR (via LIANA), LRdb, NicheNet v1, NicheNet v2, Pavlicev 2017, Qiao 2014, Ramilowski 2015, connectomeDB2020, iTALK; secreted ligand; literature supported; PMID 11698684, 7932753, 17174979
- IFNA10 (Interferon alpha-10): listed by CellCall (via LIANA), CellTalkDB, ConnectomeDB2025, Guide to Pharmacology (via LIANA), LRdb, NicheNet v1, NicheNet v2, OmniPath ligrecextra, Pavlicev 2017, Ramilowski 2015, connectomeDB2020, iTALK; secreted ligand; literature supported; stimulation; PMID 21856167
- IFNA14 (Interferon alpha-14): listed by CellCall (via LIANA), CellTalkDB, ConnectomeDB2025, Guide to Pharmacology (via LIANA), LRdb, NicheNet v1, NicheNet v2, OmniPath ligrecextra, Pavlicev 2017, Ramilowski 2015, connectomeDB2020, iTALK; secreted ligand; literature supported; stimulation; PMID 21856167
- IFNA16 (Interferon alpha-16): listed by CellCall (via LIANA), CellTalkDB, ConnectomeDB2025, Guide to Pharmacology (via LIANA), LRdb, NicheNet v1, NicheNet v2, OmniPath ligrecextra, Pavlicev 2017, Ramilowski 2015, connectomeDB2020, iTALK; secreted ligand; literature supported; stimulation; PMID 21856167
- IFNA17 (Interferon alpha-17): listed by CellCall (via LIANA), CellTalkDB, ConnectomeDB2025, Guide to Pharmacology (via LIANA), LRdb, NicheNet v1, NicheNet v2, OmniPath ligrecextra, Pavlicev 2017, Ramilowski 2015, connectomeDB2020, iTALK; secreted ligand; literature supported; stimulation; PMID 21856167, 7623815
- IFNA21 (Interferon alpha-21): listed by CellCall (via LIANA), CellTalkDB, ConnectomeDB2025, Guide to Pharmacology (via LIANA), LRdb, NicheNet v1, NicheNet v2, OmniPath ligrecextra, Pavlicev 2017, Ramilowski 2015, connectomeDB2020, iTALK; secreted ligand; literature supported; stimulation; PMID 21856167, 17174979
- IFNA4 (Interferon alpha-4): listed by CellCall (via LIANA), CellTalkDB, ConnectomeDB2025, Guide to Pharmacology (via LIANA), LRdb, NicheNet v1, NicheNet v2, OmniPath ligrecextra, Pavlicev 2017, Ramilowski 2015, connectomeDB2020, iTALK; secreted ligand; literature supported; stimulation; PMID 21856167
- IFNA5 (Interferon alpha-5): listed by CellCall (via LIANA), CellTalkDB, ConnectomeDB2025, Guide to Pharmacology (via LIANA), LRdb, NicheNet v1, NicheNet v2, OmniPath ligrecextra, Pavlicev 2017, Ramilowski 2015, connectomeDB2020, iTALK; secreted ligand; literature supported; stimulation; PMID 21856167
- IFNA6 (Interferon alpha-6): listed by CellCall (via LIANA), CellTalkDB, ConnectomeDB2025, Guide to Pharmacology (via LIANA), LRdb, NicheNet v1, NicheNet v2, OmniPath ligrecextra, Pavlicev 2017, Ramilowski 2015, connectomeDB2020, iTALK; secreted ligand; literature supported; stimulation; PMID 21856167
- IFNA7 (Interferon alpha-7): listed by CellCall (via LIANA), CellTalkDB, ConnectomeDB2025, Guide to Pharmacology (via LIANA), LRdb, NicheNet v1, NicheNet v2, OmniPath ligrecextra, Pavlicev 2017, Ramilowski 2015, connectomeDB2020, iTALK; secreted ligand; literature supported; stimulation; PMID 21856167
- IFNA13 (Interferon alpha-13): listed by CellTalkDB, NicheNet v1, NicheNet v2, OmniPath ligrecextra, Pavlicev 2017, Ramilowski 2015, connectomeDB2020, iTALK; secreted ligand; literature supported; stimulation; PMID 21856167, 11698684, 8181059, 7932753, 17174979, 23331499
- IFNE (Interferon epsilon): listed by CellCall (via LIANA), CellTalkDB, ConnectomeDB2025, LRdb, NicheNet v1, NicheNet v2, OmniPath ligrecextra, connectomeDB2020; secreted ligand; inferred from the human pair; stimulation; PMID 32196115, 22410872, 23449591
- IFNK (Interferon kappa): listed by CellCall (via LIANA), ConnectomeDB2025, Guide to Pharmacology (via LIANA), NicheNet v1, NicheNet v2, OmniPath ligrecextra, connectomeDB2020; secreted ligand; stimulation; PMID 22410872, 30171073, 17208301, 23331499
- MMP9 (Matrix metalloproteinase-9): listed by CellTalkDB, ConnectomeDB2025, LIANA consensus, NicheNet v2; PMID 28122987
- IL36G (Interleukin-36 gamma): listed by LIANA consensus, NicheNet v2
- A0A087WWS6: listed by OmniPath ligrecextra
- Glycerol: listed by MetaLinksDB; metabolite binding; score 816
- IFNA1;: listed by CellCall (via LIANA)
- IL10RB (Interleukin-10 receptor subunit beta): listed by Cellinker (via LIANA)
- JAK1 (Tyrosine-protein kinase JAK1): listed by Cellinker (via LIANA)
- LRPAP1 (Alpha-2-macroglobulin receptor-associated protein): listed by ConnectomeDB2025; PMID 37743411
- PIK3CA (Phosphatidylinositol 4,5-bisphosphate 3-kinase catalytic subunit alpha isoform): listed by Cellinker (via LIANA)
- PTPRC (Receptor-type tyrosine-protein phosphatase C): listed by NicheNet v1; predicted
- TYK2 (Non-receptor tyrosine-protein kinase TYK2): listed by Cellinker (via LIANA)

Receptor: IFNAR1
Protein name: Interferon alpha/beta receptor 1